isomangiferin
organism not stated, Comparative Toxicogenomics Database, MeSH C061492

Effects on cell and tissue processes:
- isomangiferin results in decreased viral genome replication, in Cells, Cultured (PMID 2554669)
